Relations of Homo sapiens 2-oxoglutaramate in Recon X, through Pathway Commons
The pairs below are inferred automatically from reactions and complexes. Any citations are for those, not for the pair itself.

2-oxoglutaramate is produced from L-glutamine [PMID 1296212, 3003500, 4762917, 4797019, 4822504, 5059882 and 1 more]; pyruvate [PMID 1296212, 3003500, 4762917, 4797019, 4822504, 5059882 and 1 more].
2-oxoglutaramate is used to produce 2-oxoglutarate(2-) [PMID 319948, 894284, 3003502, 4436326, 5114531]; ammonium [PMID 319948, 894284, 3003502, 4436326, 5114531].